Reaction: (3E,7E)-4,8,12-trimethyltrideca 1,3,7,11-tetraene + but-3-en-2-one + an oxidized flavin + 2 H2O = a reduced flavin + O2 + (6E,10E)-geranyllinalool
Not balanced or not checked.
Compounds:
- (3E,7E)-4,8,12-trimethyltrideca 1,3,7,11-tetraene (MNXM1363402; chebi:74322), C16H26, charge 0, SMILES C=C/C=C(\C)CC/C=C(\C)CCC=C(C)C
- but-3-en-2-one (MNXM7139; chebi:48058), C4H6O, charge 0, SMILES C=CC(C)=O
- an oxidized flavin (MNXM729100; chebi:60531), C12H8N4O2*, charge -1, SMILES [*]N1C2=CC(C)=C(C)C=C2N=C2C(=O)[N-]C(=O)N=C21
- H2O (WATER; mnx:WATER), H2O, charge 0, SMILES [H]O[H]
- a reduced flavin (MNXM728238; chebi:62787), C12H11N4O2*, charge 0, SMILES [*]N1C2=CC(C)=C(C)C=C2NC2=C1NC(=O)NC2=O
- O2 (MNXM735438; chebi:15379), O2, charge 0, SMILES O=O
- (6E,10E)-geranyllinalool (MNXM9468; chebi:74299), C20H34O, charge 0, SMILES C=CC(C)(O)CC/C=C(\C)CC/C=C(\C)CCC=C(C)C

The same reaction in each source database:
- MetaCyc: (6E,10E)-geranyllinalool + a reduced [NADPH-hemoprotein reductase] + dioxygen => (3E,7E)-4,8,12-trimethyltrideca-1,3,7,11-tetraene + but-3-en-2-one + an oxidized [NADPH-hemoprotein reductase] + 2 H2O

Names: trimethyltridecatetraene synthase
EC numbers: 1.14.14.58 (trimethyltridecatetraene synthase)
Source identifiers: MetaCyc RXN-8620
MetaNetX MNXR150874
